EC 2.4.1.B58: dolichol phosphate-mannose mannosyltransferase (BRENDA)
Reaction: dolichyl beta-D-mannosyl phosphate + protein-bound glycan comprising the first four subunits of the N-linked pentasaccharide attached to the S-layer glycoprotein = dolichyl phosphate + protein-bound glycan comprising the N-linked pentasaccharide attached to the S-layer glycoprotein
Class: Transferases > Glycosyltransferases > Hexosyltransferases
Synonyms: AglS, HVO_1526

Protein in Haloferax volcanii: aglS (D4GYH0) [Cohen-Rosenzweig 2012]
Natural substrates and products in Haloferax volcanii: dolichyl beta-D-mannosyl phosphate + protein-bound glycan comprising the first four subunits of the N-linked pentasaccharide attached to the S-layer glycoprotein -> dolichyl phosphate + protein-bound glycan comprising the N-linked pentasaccharide attached to the S-layer glycoprotein (the enzyme is involved in the assembly a pentasaccharide to selected Asn residues of the S-layer glycoprotein in the archaeal N-glycosylation pathway) [Cohen-Rosenzweig 2012]
Substrates and products in Haloferax volcanii: dolichyl beta-D-mannosyl phosphate + protein-bound glycan comprising the first four subunits of the N-linked pentasaccharide attached to the S-layer glycoprotein -> dolichyl phosphate + protein-bound glycan comprising the N-linked pentasaccharide attached to the S-layer glycoprotein (cells lacking HVO_1526 do not present peaks corresponding to the pentasaccharide-modified Asn-13-containing peptide. When cells of the deletion strain are transformed to express a polyhistidine-tagged version of HVO_1526, it is observed that the Asn-13-containing S-layer glycoprotein-derived peptide is once again modified by the complete pentasaccharide) [Cohen-Rosenzweig 2012]
Function in Haloferax volcanii: malfunction (cells lacking HVO_1526 do not present peaks corresponding to the pentasaccharide-modified Asn-13-containing peptide. When cells of the deletion strain are transformed to express a polyhistidine-tagged version of HVO_1526, it is observed that the Asn-13-containing S-layer glycoprotein-derived peptide is once again modified by the complete pentasaccharide) [Cohen-Rosenzweig 2012]; physiological function (the enzyme is involved in the archaeal N-glycosylation pathway) [Cohen-Rosenzweig 2012]
Localisation in Haloferax volcanii: membrane (multispanning membrane protein) [Cohen-Rosenzweig 2012]
Names used in Haloferax volcanii: AglS [Cohen-Rosenzweig 2012]; HVO_1526 (locus name) [Cohen-Rosenzweig 2012]

Protein in Haloferax volcanii DSM 3757: aglS (D4GYH0) [Cohen-Rosenzweig 2012]
Natural substrates and products in Haloferax volcanii DSM 3757: dolichyl beta-D-mannosyl phosphate + protein-bound glycan comprising the first four subunits of the N-linked pentasaccharide attached to the S-layer glycoprotein -> dolichyl phosphate + protein-bound glycan comprising the N-linked pentasaccharide attached to the S-layer glycoprotein (the enzyme is involved in the assembly a pentasaccharide to selected Asn residues of the S-layer glycoprotein in the archaeal N-glycosylation pathway) [Cohen-Rosenzweig 2012]
Substrates and products in Haloferax volcanii DSM 3757: dolichyl beta-D-mannosyl phosphate + protein-bound glycan comprising the first four subunits of the N-linked pentasaccharide attached to the S-layer glycoprotein -> dolichyl phosphate + protein-bound glycan comprising the N-linked pentasaccharide attached to the S-layer glycoprotein (cells lacking HVO_1526 do not present peaks corresponding to the pentasaccharide-modified Asn-13-containing peptide. When cells of the deletion strain are transformed to express a polyhistidine-tagged version of HVO_1526, it is observed that the Asn-13-containing S-layer glycoprotein-derived peptide is once again modified by the complete pentasaccharide) [Cohen-Rosenzweig 2012]

References:
[Cohen-Rosenzweig 2012] Cohen-Rosenzweig, C.; Yurist-Doutsch, S.; Eichler, J. AglS, a novel component of the Haloferax volcanii N-glycosylation pathway, is a dolichol phosphate-mannose mannosyltransferase (2012), J. Bacteriol., 194, 6909-6916.